IMP biosynthesis via de novo pathway in Stutzerimonas stutzeri (strain A1501) (Pseudomonas stutzeri)

Class: Purine metabolism

Sub-pathway: 5-formamido-1-(5-phospho-D-ribosyl)imidazole-4-carboxamide from 5-amino-1-(5-phospho-D-ribosyl)imidazole-4-carboxamide (10-formyl THF route)
Step 1 of 1: Bifunctional purine biosynthesis protein PurH, gene purH (PST_3279), UniProt A4VPK9, EC 2.1.2.3, 3.5.4.10
  (6R)-10-formyltetrahydrofolate + 5-amino-1-(5-phospho-beta-D-ribosyl)imidazole-4-carboxamide = 5-formamido-1-(5-phospho-D-ribosyl)imidazole-4-carboxamide + (6S)-5,6,7,8-tetrahydrofolate [RHEA:22192]
  IMP + H2O = 5-formamido-1-(5-phospho-D-ribosyl)imidazole-4-carboxamide [RHEA:18445]
  Evidence for the pathway: by sequence model

Sub-pathway: IMP from 5-formamido-1-(5-phospho-D-ribosyl)imidazole-4-carboxamide
Step 1 of 1: Bifunctional purine biosynthesis protein PurH, gene purH (PST_3279), UniProt A4VPK9, EC 2.1.2.3, 3.5.4.10
  (6R)-10-formyltetrahydrofolate + 5-amino-1-(5-phospho-beta-D-ribosyl)imidazole-4-carboxamide = 5-formamido-1-(5-phospho-D-ribosyl)imidazole-4-carboxamide + (6S)-5,6,7,8-tetrahydrofolate [RHEA:22192]
  IMP + H2O = 5-formamido-1-(5-phospho-D-ribosyl)imidazole-4-carboxamide [RHEA:18445]
  Evidence for the pathway: by sequence model

Sub-pathway: N(2)-formyl-N(1)-(5-phospho-D-ribosyl)glycinamide from N(1)-(5-phospho-D-ribosyl)glycinamide (formate route)
Step 1 of 1: Formate-dependent phosphoribosylglycinamide formyltransferase, gene purT (PST_1187), UniProt A4VIT1, EC 6.3.1.21
  N(1)-(5-phospho-beta-D-ribosyl)glycinamide + formate + ATP => N(2)-formyl-N(1)-(5-phospho-beta-D-ribosyl)glycinamide + ADP + phosphate + H(+) [RHEA:24829]
  Function: Involved in the de novo purine biosynthesis. Catalyzes the transfer of formate to 5-phospho-ribosyl-glycinamide (GAR), producing 5-phospho-ribosyl-N-formylglycinamide (FGAR). Formate is provided by PurU via hydrolysis of 10-formyl-tetrahydrofolate.
  Evidence for the pathway: by sequence model
